Lipoic acid metabolism in Arabidopsis thaliana
Subsystem of OptFlux repository model AraGEM, a genome-scale metabolic model of Arabidopsis thaliana. It holds 4 reactions and 4 genes.

1. LIP2 (LIPOYLTRANSFERASE 2), EC 2.3.1.181
   Octanoyl-[acp] + Apoprotein → Protein N6-(octanoyl)lysine + Acyl-carrier protein  (cytosol)
   Genes: LIP2 or AT4G31050

2. LIP1 (LIPOIC ACID SYNTHASE 1); lipoic acid synthase, EC 2.8.1.8
   Protein N6-(octanoyl)lysine + 2 Sulfur + 2 S-Adenosyl-L-methionine → Protein N6-(lipoyl)lysine + 2 L-Methionine + 2 5'-Deoxyadenosine  (cytosol)
   Genes: LIP1 or AT5G08415

3. LIP1 (LIPOIC ACID SYNTHASE 1); lipoic acid synthase, EC 2.8.1.8
   Octanoyl-[acp] + 2 Sulfur + 2 S-Adenosyl-L-methionine → Lipoyl-[acp] + 2 L-Methionine + 2 5'-Deoxyadenosine  (cytosol)
   Genes: LIP1 or AT5G08415

4. LIP2 (LIPOYLTRANSFERASE 2), EC 2.3.1.181
   Lipoyl-[acp] + Apoprotein → Protein N6-(lipoyl)lysine + Acyl-carrier protein  (cytosol)
   Genes: LIP2 or AT4G31050